Aldehyde dehydrogenase family 8 member A1 (gene ALDH8A1, UniProt Q0P5F9, BMDBP01025)

Organism: Bos taurus
Type: enzyme
EC: 1.2.1.32
General function: Energy production and conversion
Specific function: Converts 9-cis-retinal to 9-cis-retinoic acid. Has lower activity towards 13-cis-retinal. Has much lower activity towards all-trans-retinal. Has highest activity with benzaldehyde and decanal (in vitro). Has a preference for NAD, but shows considerable activity with NADP (in vitro) (By similarity).

Associated metabolites:
NAD